SynGO synapse annotation of Slc6a9
Organism: Rattus norvegicus
Type: Gene Ontology causal activity model
Rationale: Immunohistochemical analysis of GlyT1 expression in neurons. Figure 6K shows double post-embedding immunogold labeling for GLYT1 in parallel fiber terminal. 2/7/2017 Pim - Based on the known transmembrane topology of the protein, the "integral component of ... membrane" term was chosen.. Experimental description: "Localization of the GLYT1 glycine transporter at glutamatergic synapses in the rat brain"

Annotated activities:
1. activity of Slc6a9 [electron microscopy, immunodetection assay: PMID 15749988]
   occurs in: presynaptic membrane (part of parallel fiber to Purkinje cell synapse) [PMID 15749988]

Gene products: Slc6a9